Organism: Homo sapiens
Source: miRTarBase
Content: experimentally tested microRNA to target interactions; genes are those of the organism named

Weak evidence from HITS-CLIP, PMID 19536157 (4):
- ADAM22 (ADAM metallopeptidase domain 22)
- ANP32A (acidic nuclear phosphoprotein 32 family member A)
- DDHD1 (DDHD domain containing 1)
- SAMD7 (sterile alpha motif domain containing 7)

Weak evidence from HITS-CLIP, PMID 23313552 (7):
ATP11A, HOOK3, NUP35, ZNF451, ZNF544, ZNF594, ZNF682

Weak evidence from HITS-CLIP, PMID 23824327 (8):
ACVR2B, IMMP2L, MDM4, MELK, ODR4, PPM1D, RAD51, SLC26A2

Weak evidence from PAR-CLIP, PMID 20371350 (11):
- ZNF675 (zinc finger protein 675)
- ZFP69B (ZFP69 zinc finger protein B)
- ZNF254 (zinc finger protein 254)
- ZNF431 (zinc finger protein 431)
- ZNF23 (zinc finger protein 23)
- ZNF99 (zinc finger protein 99)
- ZNF468 (zinc finger protein 468)
- ZNF286B (zinc finger protein 286B (pseudogene))
- ZNF286A (zinc finger protein 286A)
- ZNF611 (zinc finger protein 611)
- ZNF480 (zinc finger protein 480)

Weak evidence from PAR-CLIP, PMID 21572407 (6):
- ZNF117 (zinc finger protein 117)
- ZNF669 (zinc finger protein 669)
- ZNF667 (zinc finger protein 667)
- FAM229B (family with sequence similarity 229 member B)
- ZNF83 (zinc finger protein 83)
- ZFAND3 (zinc finger AN1-type containing 3)

Weak evidence from PAR-CLIP, PMID 22012620 (7):
PLGRKT, KCNJ12, PRLR, TOP1MT, TMEM74B, GOLGA7, ZNF208

Weak evidence from PAR-CLIP, PMID 22291592 (2):
DNAJC28, RPS6KA3

Weak evidence from PAR-CLIP, PMID 23446348 (6):
- DEK (DEK proto-oncogene)
- RIMS3 (regulating synaptic membrane exocytosis 3)
- ZNF138 (zinc finger protein 138)
- ZNF701 (zinc finger protein 701)
- ZNF732 (zinc finger protein 732)
- ZNF90 (zinc finger protein 90)

Weak evidence from PAR-CLIP, PMID 23592263 (10):
- HIC2 (HIC ZBTB transcriptional repressor 2)
- REEP5 (receptor accessory protein 5)
- GNPNAT1 (glucosamine-phosphate N-acetyltransferase 1)
- FAM217B (family with sequence similarity 217 member B)
- CDC25A (cell division cycle 25A)
- VGLL4 (vestigial like family member 4)
- ZNF426 (zinc finger protein 426)
- MAP9 (microtubule associated protein 9)
- FZD6 (frizzled class receptor 6)
- DDI2 (DDI proteasomal shuttling factor 2)

Weak evidence from PAR-CLIP, PMID 24398324 (2):
XBP1P1, MAPRE3

Weak evidence from PAR-CLIP, PMID 26701625 (3):
- CS (citrate synthase)
- PPP1R1C (protein phosphatase 1 regulatory inhibitor subunit 1C)
- CCT7 (chaperonin containing TCP1 subunit 7)

microRNA: hsa-miR-4712-5p
